Biosynthesis of prochlorosins in Prochlorococcus marinus str. MIT 9313

Organism: Prochlorococcus marinus str. MIT 9313 (NCBI taxon 74547)
Biosynthetic class: ribosomal, RiPP (RiPP type Lanthipeptide)
Locus: BX548175.1, positions 272419-283341
Annotation: completeness unknown, quality questionable.

Compounds
prochlorosins

Genes, in cluster order
PMT_0239 (CAE20414.1; 98 aa, - strand): possible Indole-3-glycerol phosphate synthase. predicted role: biosynthetic, additional; domains TIGR03798
PMT_0240 (CAE20415.1; 112 aa, + strand): conserved hypothetical protein
PMT_0241 (CAE20416.1; 91 aa, - strand): hypothetical. predicted role: biosynthetic, additional; domains TIGR03798
PMT_2321 (CAX31840.1; 54 aa, + strand): Hypothetical protein
PMT_2322 (CAX31841.1; 58 aa, + strand): Hypothetical protein
PMT_0242 (CAE20417.1; 87 aa, - strand): hypothetical. predicted role: biosynthetic, additional; domains TIGR03798
PMT_0243 (CAE20418.1; 81 aa, - strand): possible REJ domain. predicted role: biosynthetic, additional; domains TIGR03798
PMT_0244 (CAE20419.1; 87 aa, - strand): hypothetical. predicted role: biosynthetic, additional; domains TIGR03798
PMT_2323 (CAX31842.1; 63 aa, + strand): Hypothetical protein
PMT_0245 (CAE20420.1; 95 aa, - strand): hypothetical. predicted role: biosynthetic, additional; domains TIGR03798
PMT_2324 (CAX31843.1; 78 aa, - strand): Hypothetical protein
PMT_2325 (CAX31844.1; 75 aa, - strand): Hypothetical protein
PMT_0246 (CAE20421.1; 85 aa, - strand): possible Profilin
PMT_0247 (CAE20422.1; 90 aa, - strand): possible (M20568) ORF 11 [Azotobacter vinelandii]. predicted role: biosynthetic, additional; domains TIGR03798
PMT_0248 (CAE20423.1; 92 aa, - strand): possible Lysyl hydrolase
PMT_0249 (CAE20424.1; 379 aa, - strand): fatty acid desaturase, type 2. EC 1.14.99.-
PMT_0250 (CAE20425.1; 1068 aa, - strand): possible similar to MrsD protein. predicted role: biosynthetic; domains DUF4135, LANC_like

References: PMID 29779652